Newest Therapies for Cholangiocarcinoma: An Updated Overview of Approved Treatments with Transplant Oncology Vision
Newest Therapies for Cholangiocarcinoma: An Updated Overview of Approved Treatments with Transplant Oncology Vision. Yuqi Zhang, et al. Cancers (Basel). 2022 Oct;14(20):5074. PMC9600404, F3

Molecular pathways in iCCA. Inhibitors have been developed for well-known signaling pathways including the Raf/MEK/ERK, PI3K-AKT, and JAK/STAT pathway. AKT: protein kinase B; FGFR: fibroblast growth factor; HER2: epidermal growth factor receptor 2; JAK: janus kinase; mTOR: mammalian target of rapamycin; PI3K: phosphoinositide 3-kinase. NTRK: neurotrophic receptor tyrosine kinase.

Candidate Homo sapiens genes, from OCR of the figure and alias matching: FGFR2, MTOR, PTEN
